TAOK2: innate immunity interactions
Curated in InnateDB. Organism: Homo sapiens.

- Phosphorylation of MAP2K3 by TAOK2 (phosphorylation; MAP2K3 as enzyme target, TAOK2 as enzyme). in-gel kinase assay, PMID 11279118
- Phosphorylation of MAP2K6 by TAOK2 (phosphorylation; MAP2K6 as enzyme target, TAOK2 as enzyme). in-gel kinase assay, PMID 11279118
- TAOK2 physically interacts with MAP2K3 (physical interaction). anti tag coimmunoprecipitation, kidney cell line, PMID 11279118; enzymatic study, PMID 11279118
- TAOK2 physically interacts with MAP2K6 (physical interaction). coimmunoprecipitation, kidney cell line, PMID 11279118; enzymatic study, PMID 11279118
- TAOK2 physically interacts with MAP3K7 (physical interaction). anti tag coimmunoprecipitation, kidney cell line, PMID 16893890